pathway: Polyketide sugar unit biosynthesis

ModelSEED model template for microbial. Each reaction is followed by the functional roles that bring it into a model.

NADP + dTDP-6-deoxy-L-talose <=> NADPH + H+ + dTDP-4-oxo-L-rhamnose (rxn02002; conditional)
  requires: dTDP-6-deoxy-L-talose 4-dehydrogenase (EC 1.1.1.134)
2 S-Adenosyl-L-methionine + dTDP-3-amino-3,4,6-trideoxy-alpha-D-glucose <=> 2 S-Adenosyl-homocysteine + 2 H+ + dTDP-alpha-D-desosamine (rxn03814; conditional)
NADP + dTDP-D-fucose <=> NADPH + H+ + dTDP-4-oxo-6-deoxy-D-glucose (rxn03957; conditional)
  requires: dTDP-4-dehydro-6-deoxyglucose reductase (EC 1.1.1.266)
dTDP-4-oxo-6-deoxy-D-glucose <=> dTDP-3-oxo-6-deoxy-alpha-D-glucose (rxn03806; conditional)
dTDP-4-amino-4,6-dideoxy-D-glucose <=> NH3 + dTDP-3-oxo-4,6-dideoxy-D-glucose (rxn14293; conditional)
L-Glutamate + dTDP-3-oxo-4,6-dideoxy-D-glucose <=> 2-Oxoglutarate + dTDP-3-amino-3,4,6-trideoxy-D-glucose (rxn04288; conditional)
2-Oxoglutarate + dTDP-4-amino-4,6-dideoxy-D-glucose <=> L-Glutamate + dTDP-4-oxo-6-deoxy-D-glucose (rxn01999; conditional)
  requires: Lipopolysaccharide biosynthesis protein RffA
L-Glutamate + dTDP-3-oxo-6-deoxy-D-glucose <=> 2-Oxoglutarate + dTDP-3-amino-3,6-dideoxy-D-glucose (rxn04285; conditional)
  requires: dTDP-3-amino-3,6-dideoxy-alpha-D-glucopyranose transaminase (EC 2.6.1.89)
2 S-Adenosyl-L-methionine + dTDP-3-amino-3,6-dideoxy-D-glucose <=> 2 S-Adenosyl-homocysteine + 2 H+ + dTDP-D-mycaminose (rxn04301; conditional)
dTDP-D-angolosamine => dTDP-2,6-dideoxy-D-kanosamine (rxn15870; gapfilling)
dTDP-2,6-dideoxy-D-kanosamine => dTDP-3-oxo-2,6-dideoxy-D-glucose (rxn15869; gapfilling)
dTDP-3-oxo-2,6-dideoxy-D-glucose => 2 H+ + dTDP 1-ester with (6R)-5,6-dihydro-4-hydroxy-6-methyl-5-oxo-2H-pyran (rxn15868; gapfilling)
NADPH + H+ + dTDP 1-ester with (6R)-5,6-dihydro-4-hydroxy-6-methyl-5-oxo-2H-pyran <=> NADP + dTDP-4-oxo-2,6-dideoxy-D-allose (rxn04291; gapfilling)
dTDP-4-oxo-2,6-dideoxy-D-allose <=> dTDP-4-oxo-2,6-dideoxy-L-mannose (rxn04295; gapfilling)
NADPH + H+ + dTDP-4-oxo-2,6-dideoxy-L-mannose <=> NADP + dTDP-L-olivose (rxn04296; gapfilling)
S-Adenosyl-L-methionine + dTDP-L-olivose <=> S-Adenosyl-homocysteine + H+ + dTDP-L-oleandrose (rxn04294; gapfilling)
dTDP-4-oxo-2,3,6-trideoxy-D-glucose => dTDP-4-oxo-2,6-dideoxy-alpha-D-glucose (rxn15871; gapfilling)
NADP + dTDP-rhamnose <=> NADPH + H+ + dTDP-4-oxo-6-deoxy-D-glucose (rxn15874; gapfilling)
dTDP-4-oxo-6-deoxy-D-glucose <=> H2O + dTDP 1-ester with (6R)-5,6-dihydro-4-hydroxy-6-methyl-5-oxo-2H-pyran (rxn04290; gapfilling)
NADPH + H+ + dTDP 1-ester with (6R)-5,6-dihydro-4-hydroxy-6-methyl-5-oxo-2H-pyran <=> NADP + dTDP-4-oxo-2,6-dideoxy-D-glucose (rxn04292; gapfilling)
S-Adenosyl-L-methionine + dTDP-4-oxo-2,6-dideoxy-L-mannose <=> S-Adenosyl-homocysteine + H+ + dTDP-3-methyl-4-oxo-2,6-dideoxy-L-glucose (rxn04297; conditional)
NADPH + H+ + dTDP-3-methyl-4-oxo-2,6-dideoxy-L-glucose <=> NADP + dTDP-L-mycarose (rxn04298; gapfilling)
dTDP-4-oxo-6-deoxy-D-glucose <=> dTDP-4-oxo-6-deoxy-D-allose (rxn04299; conditional)
dTDP 1-ester with (6R)-5,6-dihydro-4-hydroxy-6-methyl-5-oxo-2H-pyran <=> dTDP 1-ester with (6S)-5,6-dihydro-4-hydroxy-6-methyl-5-oxo-2H-pyran (rxn04302; gapfilling)
dTDP-4-oxo-2,6-dideoxy-L-mannose <=> dTDP 1-ester with 2,6-dideoxy-L-erythro-hexopyranos-3-ulose (rxn14295; conditional)
NADPH + H+ + dTDP-3-methyl-4-oxo-2,6-dideoxy-L-glucose <=> NADP + dTDP-beta-L-mycarose (rxn14389; gapfilling)
dTDP-4-oxo-2,6-dideoxy-L-mannose => 2 H+ + dTDP 1-ester with (6S)-5,6-dihydro-4-hydroxy-6-methyl-5-oxo-2H-pyran (rxn15758; gapfilling)
L-Glutamate + dTDP-4-oxo-2,3,6-trideoxy-D-glucose <=> 2-Oxoglutarate + dTDP-4-amino-2,3,4,6-tetradeoxy-D-glucose (rxn15872; conditional)
2 S-Adenosyl-L-methionine + dTDP-4-amino-2,3,4,6-tetradeoxy-D-glucose => 2 S-Adenosyl-homocysteine + 2 H+ + dTDP-D-forosamine (rxn15873; conditional)